Organism: Homo sapiens
Source: UniProt family, family

Members (5):
- YPEL1, YPEL2, YPEL3, YPEL4, YPEL5

Category: Yippee